Organism: Homo sapiens

Complexes listed under this subunit:
[this subunit] x2 [PDB; PDB:4ppe]
HT_DM_Cluster77: CD2BP2, ECD, [this subunit], TESC, DNAAF10, AAR2, TSSC4 [Compleat; PMID 22036573]

Subunit: RNF4